Nlrp10 (MGI:MGI:2444084)
Organism: Mus musculus
Type: Gene Ontology causal activity model

Annotated activities:
- Nlrp10 acts causally upstream of or within defense response [PMID 12819136]